ophioceric acid biosynthetic gene cluster (FunBGCs FBGC00784)

Organism: Beauveria felina 3.6633

Genes, in cluster order
- ifeA (XOT63437.1): terpene synthase IfeA
- ifeB (XOT63436.1): cytochrome P450 monooxygenase IfeB
- ifeC (XOT63435.1): cytochrome P450 monooxygenase IfeC

References: PMID 39915105